A compound

Properties
- Formula: C10H18O
- Exact mass: 154.1358
- Mol weight: 154.25

Reactions
- this compound + NAD+ <=> (1R,4R)-Dihydrocarvone + NADH + H+ (R06378, EC 1.1.1.296)

Pathways
- Limonene and pinene degradation (map00903)
- Degradation of aromatic compounds (map01220)

Classification
- Lipids > PR  Prenol lipids > PR01 Isoprenoids > PR0102 C10 isoprenoids (monoterpenes) > PR010209 Menthane monoterpenoids
- Phytochemical compounds > Terpenoids > Monoterpenoids (C10) > Cyclic monoterpenes

This compound is (1R,2S,4R)-Neo-dihydrocarveol.
KEGG compound C11397

Cross-references
- CAS: 20549-48-8
- PubChem: 13571
- ChEBI: 152
- LIPIDMAPS: LMPR0102090032
- KNApSAcK: C00030810
- J-GLOBAL: J86.004B
